GDP-L-galactose biosynthesis (MetaCyc pathway; reactions matched in BKMS-react)

- GDP-mannose 3,5-epimerase (EC 5.1.3.18) [Arabidopsis thaliana At5g28840]: GDP-alpha-D-mannose = GDP-beta-L-galactose
   note: natural substrates
   ids: KEGG R00889; MetaCyc RXN-7772; SABIO-RK 9255; BRENDA BR193,BS934
Gene names in square brackets are Swiss-Prot proteins with that EC number.